RPS6A (SGD:S000006011)
GO-CAM causal activity model. Organism: Saccharomyces cerevisiae S288C.

Annotated activities:
- RPS6A acts in maturation of SSU-rRNA from tricistronic rRNA transcript (SSU-rRNA, 5.8S rRNA, LSU-rRNA) [PMID 16246728]
- RPS6A has structural constituent of ribosome [PMID 6814480]
Other statements:
- RPS6A (part of 90S preribosome) [PMID 12150911]
- RPS6A (part of cytosolic small ribosomal subunit) [PMID 6814480]
- RPS6A (part of small-subunit processome) [PMID 15590835]